Organism: Mus musculus
Source: PhosphoSitePlus regulatory sites

Modified sites with a known effect (2):
- S553 phosphorylation: SLLSIPGsPFLSRHN | domain Na_trans_cytopl | function: molecular association, regulation; activity, inhibited | protein binding: NEDD4L (induced) | PMID 20530479
- Y1945 phosphorylation: STASLPSyDSVTKPD | function: molecular association, regulation; activity, inhibited | protein binding: NEDD4L (induced) | PMID 20530479

Protein: Scn8a (sodium channel, voltage-gated, type VIII, alpha)
Protein type: Channel, sodium; Membrane protein, integral; Membrane protein, multi-pass
UniProt: Q9WTU3
